MNXR206674: reaction in the MetaNetX namespace

Reaction: phosphatidate(2-) + L-serine = 1-propionyl-2-butanoyl-sn-glycero-3-phospho-L-serine + H2O
Not balanced or not checked.
Compounds:
- phosphatidate(2-) (MNXM1564049; vmhM:pa_hs), C5H5O8P*2, charge -2, SMILES [*]C(=O)OCC(COP(=O)([O-])[O-])OC([*])=O
- L-serine (MNXM737787; chebi:33384), C3H7NO3, charge 0, SMILES [NH3+][C@@H](CO)C(=O)[O-]
- 1-propionyl-2-butanoyl-sn-glycero-3-phospho-L-serine (MNXM732661; slm:000006318), C13H23NO10P, charge -1, SMILES CCCC(=O)O[C@H](COC(=O)CC)COP(=O)([O-])OC[C@H]([NH3+])C(=O)[O-]
- H2O (WATER; mnx:WATER), H2O, charge 0, SMILES [H]O[H]

The same reaction in each source database:
- VMH RE3301C: Water + phosphatidylserine => h + phosphatidate(2-) + L-serine
- VMH RE3301G: Water + phosphatidylserine => h + phosphatidate(2-) + L-serine
- VMH RE3301R: Water + phosphatidylserine => h + phosphatidate(2-) + L-serine
